Relations of Homo sapiens GPLD1 in Comparative Toxicogenomics Database, through Pathway Commons
Pathway Commons computed the links between genes from records about chemicals. Many just mean that two genes share a chemical or a treatment in the cited papers.

GPLD1 has its expression controlled by NOG [PMID 27188386].
GPLD1 is affected by 2,4,6-tribromophenol [PMID 31675489]; 2,4-dibromophenyl 2,4,6-tribromophenyl ether [PMID 31675489]; 3,3',5,5'-tetrabromobisphenol A [PMID 31675489]; CGP 52608 [PMID 28238834]; Lactic Acid [PMID 30851411]; N(alpha)-methyl-L-tryptophan [PMID 31054353]; Resveratrol [PMID 12002526]; aflatoxin B1 [PMID 22100608, 27153756, 30157460, 33354967]; benzo[a]pyrene [PMID 27901495]; benzo[e]pyrene [PMID 30157460]; bisphenol A [PMID 31675489]; butanal [PMID 26079696]; calcitriol [PMID 21592394]; carbamazepine [PMID 24752500]; decabromodiphenyl ether [PMID 31675489]; diclofenac [PMID 24752500]; dorsomorphin [PMID 27188386]; ellagic acid [PMID 12002526]; leflunomide [PMID 28988120]; methapyrilene [PMID 30157460]; methylmercury chloride [PMID 28001369]; nickel atom [PMID 24768652, 25583101]; pentanal [PMID 26079696]; sodium arsenite [PMID 29301061]; sulforaphane [PMID 31838189].
GPLD1 is affected by testosterone [PMID 21592394]; tris(2-butoxyethyl) phosphate [PMID 29024780]; valproic acid [PMID 24383497, 25979313, 27188386].
GPLD1 is in a complex with RORA.